Organism: Acinetobacter baumannii (strain SDF)

Sub-pathway: UMP from uracil
Step 1 of 1: Uracil phosphoribosyltransferase, gene upp (ABSDF2701), UniProt B0VU43, EC 2.4.2.9
  UMP + diphosphate = 5-phospho-alpha-D-ribose 1-diphosphate + uracil [RHEA:13017]
  Cofactors: Mg(2+)
  Regulation: Allosterically activated by GTP.
  Function: Catalyzes the conversion of uracil and 5-phospho-alpha-D-ribose 1-diphosphate (PRPP) to UMP and diphosphate.
  Evidence for the pathway: by sequence model

Pathway: UMP biosynthesis via salvage pathway (pyrimidine metabolism) in Acinetobacter baumannii (strain SDF).
